# 3-Amino-6H-dibenzo[b,d]pyran-6-one
KEGG compound C14952

## Properties
* Formula: C13H9NO2
* Exact mass: 211.0633
* Mol weight: 211.22

## Cross-references
* PubChem: 17395950
* ChEBI: 79476
* NIKKAJI: J2.161.707E
